SMPDL3A
Organism: Homo sapiens
Identifier: Q92484
Protein name: Cyclic GMP-AMP phosphodiesterase SMPDL3A

Regulation collected from pathway and interaction resources:
- AR (Androgen receptor) regulates transcription of SMPDL3A [HTRIdb; PMID 20610535]
- Binding partners, no direction known: BRINP1 [HPRD, SPIKE; PMID 12442002, 16189514]; CCAR2 [HPRD, SPIKE; PMID 12442002, 16189514]

Intercellular roles and location: extracellular, intracellular, receptor, secreted